RHEA:86023: punicalagin + 2 H2O = punicalin + 4,4',5,5',6,6'-hexahydroxydiphenate

Left side:
- punicalagin [punicalagin(4−)]: CHEBI:234435; formula C48H24O30, charge -4; SMILES O=C1O[C@H]2C(O)O[C@@H]3COC(=O)c4cc(O)c(O)c(O)c4-c4c([O-])c(O)c5oc(=O)c6c(c([O-])c(O)c7oc(=O)c4c5c76)-c4c(cc(O)c(O)c4[O-])C(=O)O[C@H]3[C@@H]2OC(=O)c2cc(O)c(O)c(O)c2-c2c1cc(O)c(O)c2[O-]
- 2 x H2O [water]: CHEBI:15377; formula H2O, charge 0; SMILES O
Right side:
- punicalin [punicalin(2−)]: CHEBI:234446; formula C34H20O22, charge -2; SMILES O=C1OC[C@H]2OC(O)[C@H](O)[C@@H](O)[C@@H]2OC(=O)c2cc(O)c(O)c(O)c2-c2c([O-])c(O)c3oc(=O)c4c(c([O-])c(O)c5oc(=O)c2c3c54)-c2c1cc(O)c(O)c2O
- 4,4',5,5',6,6'-hexahydroxydiphenate: CHEBI:234445; formula C14H8O10, charge -2; SMILES O=C([O-])c1cc(O)c(O)c(O)c1-c1c(C(=O)[O-])cc(O)c(O)c1O
Reaction SMILES (left to right): O=C1O[C@H]2C(O)O[C@@H]3COC(=O)C4=C(C(O)=C(O)C(O)=C4)C4=C([O-])C(O)=C5OC(=O)C6=C7/C5=C4C(=O)O/C7=C(O)/C([O-])=C\6C4=C(C=C(O)C(O)=C4[O-])C(=O)O[C@H]3[C@@H]2OC(=O)C2=C(C(O)=C(O)C(O)=C2)C2=C1C=C(O)C(O)=C2[O-].[H]O[H].[H]O[H]>>O=C1OC[C@H]2OC(O)[C@H](O)[C@@H](O)[C@@H]2OC(=O)C2=C(C(O)=C(O)C(O)=C2)/C2=C([O-])/C(O)=C3/OC(=O)C4=C5C(=C(O)C([O-])=C4C4=C1C=C(O)C(O)=C4O)OC(=O)\C2=C/53.O=C([O-])C1=C(C2=C(C(=O)[O-])C=C(O)C(O)=C2O)C(O)=C(O)C(O)=C1
Status: approved, chemically balanced.
Cross-references: MetaCyc RXN-25211; KEGG R13524
Comment: RHEA:86023 part of RHEA:86027

Literature: PMID:26915983, PMID:33542933, PMID:34320742
